Subunit: ORC2
Organism: Homo sapiens

Complexes listed under this subunit:
- ORC2 x4, ORC3 x4 [PDB, hu.MAP2; PDB:5uj8]
- ORC5, ORC4, ORC1, ORC2, CDC6, CDT1, ORC3, ORC6 [KEGG-MEDICUS]
- MCM8-ORC2-CDC6 complex: ORC2, CDC6, MCM8 [CORUM, Compleat; PMID 15684404]
- ORC: ORC5, ORC4, ORC1, ORC2, ORC3, LRWD1, ORC6 [Compleat; PMID 10945994, 20850016, 11323433]
- ORC 2-4 complex (origin recognition 2-4 complex): ORC4, ORC2, ORC3 [CORUM, Compleat; PMID 11323433]
- ORC 2-5 complex (origin recognition 2-5 complex): ORC5, ORC4, ORC2, ORC3 [CORUM, Compleat, PDB; PMID 10945994; PDB:7cte, PDB:7jpq]
- ORC 1-5 complex (origin recognition 1-5 complex): ORC5, ORC4, ORC1, ORC2, ORC3 [CORUM, Compleat, PDB; PMID 1579162, 15618391; PDB:7jpp, PDB:8s0c, PDB:7ctf, PDB:7ctg, PDB:5ujm, PDB:7jpo, PDB:7jps, PDB:7jpr]
- ORC: ORC5, ORC4, ORC1, ORC2, ORC3, ORC6 [CORUM, Compleat, ComplexPortal, KEGG-MEDICUS, SIGNOR; PMID 12045100, 14755292, 11323433, 10945994, 32808929, 16549788; PDB:7jpp, PDB:7JPS, PDB:7jpo, PDB:7jpr, PDB:7jpq]